A KEGG ortholog group

[Pathways]
PPAR signaling pathway (map03320)
Regulation of lipolysis in adipocytes (map04923)

[Diseases]
Genetic obesity (H02106)

[Functional classification]
KEGG Orthology (KO) > Brite Hierarchies > Protein families: signaling and cellular processes > Transporters
Transporters > Other transporters > Aquaporins and small neutral solute transporters > Aquaglyceroporins or glycerol-uptake facilitators

This ortholog is aquaporin-7.
KEGG ortholog K08771
Symbol: AQP7

[Genes in model organisms]
Homo sapiens (human): AQP7B, 112267859, AQP7
Mus musculus (house mouse): Aqp7
Rattus norvegicus (rat): Aqp7
Danio rerio (zebrafish): aqp7

[Cross-references]
GO: 0015250 0015254
TC: 1.A.8

[References]
Kuriyama H et al. Molecular cloning and expression of a novel human aquaporin from adipose tissue with glycerol permeability. Biochem Biophys Res Commun 241:53-8 (1997) PMID:9405233
Ishibashi K et al. Aquaporin water channels in mammals. Clin Exp Nephrol 13:107-17 (2009) doi:10.1007/s10157-008-0118-6
